AsTF signaling pathway
Alternatively Spliced Tissue Factor Promotes Plaque Angiogenesis Through the Activation of HIF-1α and VEGF Signaling. Chiara Giannarelli, et al. Circulation. ;130(15):1274-1286. PMC4190117, F8

Schematic representation of asTF signaling pathway. EC indicates endothelial cell; P-FAK, phosphorylated focal adhesion kinase; PI3K, phosphatidylinositol 3-kinase; Akt; MEK, mitogen-activated protein kinases; ERK, extracellular-signal-regulated kinases; HIF-1α, hypoxia-inducible factor-1α (inducible); HIF-1β, hypoxia-inducible factor-1β (constitutive); Ub, ubiquitin; VEGF165, vascular endothelial growth factor isoform 165 (soluble).
